Pathway: 1,6-anhydro-N-acetylmuramate degradation
Organism: Phenylobacterium zucineum (strain HLK1)

Class: Amino-sugar metabolism

Member: Anhydro-N-acetylmuramic acid kinase, gene anmK (PHZ_c1834), UniProt B4RCQ8, EC 2.7.1.170
  1,6-anhydro-N-acetyl-beta-muramate + ATP + H2O = N-acetyl-D-muramate 6-phosphate + ADP + H(+) [RHEA:24952]
  Evidence for the pathway: by sequence model
